Reaction: NADH (MNXM10) + 3-oxo-homoplatensic-CoA (MNXM1132462) + H(+) (MNXM1) = (3S)-3-hydroxy-homoplatensic-CoA (MNXM1132461) + NAD(+) (MNXM8)
Mass and charge balanced.
Compounds:
- NADH (MNXM10; chebi:57945), C21H27N7O14P2, charge -2, SMILES NC(=O)C1=CN([C@@H]2O[C@H](COP(=O)([O-])OP(=O)([O-])OC[C@H]3O[C@@H](N4C=NC5=C4N=CN=C5N)[C@H](O)[C@@H]3O)[C@@H](O)[C@H]2O)C=CC1
- 3-oxo-homoplatensic-CoA (MNXM1132462; metacycM:CPD-23613), C41H56N7O20P3S, charge -4, SMILES CC(C(=O)CC[C@]1(C)C(=O)C=C[C@]23C[C@H]4C[C@H](O[C@@]4(C)C2)[C@H]31)C(=O)SCCNC(=O)CCNC(=O)[C@H](O)C(C)(C)COP(=O)([O-])OP(=O)([O-])OC[C@H]1O[C@@H](N2C=NC3=C2N=CN=C3N)[C@H](O)[C@@H]1OP(=O)([O-])[O-]
- H(+) (MNXM1; mnx:PROTON), H, charge 1, SMILES [H+]
- (3S)-3-hydroxy-homoplatensic-CoA (MNXM1132461; metacycM:CPD-23612), C41H58N7O20P3S, charge -4, SMILES CC(C(=O)SCCNC(=O)CCNC(=O)[C@H](O)C(C)(C)COP(=O)([O-])OP(=O)([O-])OC[C@H]1O[C@@H](N2C=NC3=C2N=CN=C3N)[C@H](O)[C@@H]1OP(=O)([O-])[O-])[C@@H](O)CC[C@]1(C)C(=O)C=C[C@]23C[C@H]4C[C@H](O[C@@]4(C)C2)[C@H]31
- NAD(+) (MNXM8; chebi:57540), C21H26N7O14P2, charge -1, SMILES NC(=O)C1=CC=C[N+]([C@@H]2O[C@H](COP(=O)([O-])OP(=O)([O-])OC[C@H]3O[C@@H](N4C=NC5=C4N=CN=C5N)[C@H](O)[C@@H]3O)[C@@H](O)[C@H]2O)=C1

The same reaction in each source database:
- MetaCyc: (3S)-3-hydroxy-homoplatensic-CoA + NAD+ => 3-oxo-homoplatensic-CoA + NADH + H+

Names: 3-hydroxyacyl-CoA dehydrogenase
EC numbers: 1.1.1.35 (3-hydroxyacyl-CoA dehydrogenase)
Source identifiers: MetaCyc RXN-21760
MetaNetX MNXR193392
